Reaction catalysed:
- 6 (S)-methylmalonyl-CoA + malonyl-CoA + 5 NADPH + 12 H(+) = narbonolide + 7 CO2 + 5 NADP(+) + 7 CoA + 2 H2O
Rhea reactions: 6 (S)-methylmalonyl-CoA + malonyl-CoA + 5 NADPH + 12 H(+) = narbonolide + 7 CO2 + 5 NADP(+) + 7 CoA + 2 H2O (RHEA:42844)
Cofactors recorded on its proteins: pantetheine 4'-phosphate (4)
Pathways recorded on its proteins:
- Antibiotic biosynthesis (4)

Swiss-Prot proteins (4 in 1 organisms):
- Streptomyces venezuelae: pikAI (Q9ZGI5), pikAII (Q9ZGI4), pikAIII (Q9ZGI3), pikAIV (Q9ZGI2)

This is EC 2.3.1.240, narbonolide synthase.
Other names: pikromycin PKS
Class: Transferases (EC 2.-.-.-) > Acyltransferases (EC 2.3.-.-) > Transferring groups other than amino-acyl groups (EC 2.3.1.-)
Comments:
- The product, narbonolide, contains a 14-membered ring and is an intermediate in the biosynthesis of narbonomycin and pikromycin in the bacterium Streptomyces venezuelae.
- The enzyme also produces 10-deoxymethynolide (see EC 2.3.1.239).
- The enzyme has 29 active sites arranged in four polypeptides (pikAI -pikAIV) with a loading domain, six extension modules and a terminal thioesterase domain.
- Each extension module contains a ketosynthase (KS), keto reductase (KR), an acyltransferase (AT) and an acyl-carrier protein (ACP).
- Not all active sites are used in the biosynthesis.
